POLE: pathway-derived functional interactions
Reactome functional interaction network. Organism: Homo sapiens.

- POLE is acted on by [activation] CDC45, CDC6, CDC7, CDK2, DBF4, MCM10, MCM2, MCM3, MCM4, MCM5, MCM6, MCM7, MCM8, ORC1, ORC2, ORC3, ORC4, ORC5, ORC6, RPA1, RPA2, RPA3, RPA4.
- POLE is acted on by [expression control] E2F1.
- POLE is functionally linked, without direction, to [same complex, shared input] POLA1, POLA2, PRIM1, PRIM2.
- POLE is functionally linked, without direction, to [same complex] POLE2, POLE3, POLE4.